A KEGG ortholog group

This ortholog is guanine nucleotide---L-cysteine ligase.
KEGG ortholog K29280
Symbol: ycfA
EC: 6.2.2.4
